Organism: Homo sapiens
Source: HGNC, functional category of intercellular communication
Parent category: receptor

Members (2):
- HCRTR1, HCRTR2

Category: orexin